# CDK1
Type: protein
Organism: Homo sapiens
Identifier: P06493
Protein name: Cyclin-dependent kinase 1

Curated causal relations that act on it:
1. CCNO (Cyclin-O) up-regulates the activity of CDK1 by binding.
  Evidence (PMID 37197505): CDK2 is the predominant activating complex form of CCNO, but CCNO can bind to CDK1 to form an activating complex in the absence of CDK2.
2. RGCC (Regulator of cell cycle RGCC) up-regulates the activity of CDK1 by binding.
  Evidence (PMID 11687586; Homo sapiens, aortic smooth muscle): RGC-32 was physically associated with cyclin-dependent kinase p34CDC2 and increased the kinase activity in vivo and in vitro. In addition, RGC-32 was phosphorylated by p34CDC2-cyclin B1 in vitro. Mutation of RGC-32 protein at Thr-91 prevented the p34CDC2-mediated phosphorylation and resulted in loss of p34CDC2 kinase enhancing activity.
3. CDC25A (M-phase inducer phosphatase 1) up-regulates the activity of CDK1 by dephosphorylation at Thr14 (IEKIGEGtYGVVYKG), Tyr15 (EKIGEGTyGVVYKGR).
  Evidence (PMID 10454565; Homo sapiens): Phosphatase activity of Cdc25A is critical for its activating capacity (data not shown). In this context, it should also be mentioned that Cdc25A is able to activate cyclin B-Cdk1 in vitro
4. CDC25B (M-phase inducer phosphatase 2) up-regulates the activity of CDK1 by dephosphorylation at Thr14 (IEKIGEGtYGVVYKG), Tyr15 (EKIGEGTyGVVYKGR).
  Evidence (PMID 25384584; Homo sapiens): CDC25B facilitates dephosphorylation of the key cell cycle regulator CDC2 (also called CDK1) at Tyr15 or Thr14, thereby initiating the G 2 /M transition ( xref ). CDC25B facilitates dephosphorylation of the key cell cycle regulator CDC2 (also called CDK1) at Tyr15 or Thr14, thereby initiating the G2/M transition ( ).
5. CDC25B (M-phase inducer phosphatase 2) up-regulates CDK1 by dephosphorylation; target in CyclinB/CDK1.
  Evidence (PMID 7880537; Homo sapiens): Cdc25 dephosphorylates cdc2/cdk1 within the activation loop of the kinase domain to achieve full activity of the cyclin-cdk complex
6. CDC25C (M-phase inducer phosphatase 3) up-regulates CDK1 by dephosphorylation at Tyr15 (EKIGEGTyGVVYKGR), Thr14 (IEKIGEGtYGVVYKG).
  Evidence (PMID 19574738; Homo sapiens): Cdk1/cdc2 activation involves tyr15/thr14 dephosphorylation by cdc25c
7. CDC25C (M-phase inducer phosphatase 3) up-regulates the activity of CDK1 by dephosphorylation at Tyr15 (EKIGEGTyGVVYKGR), Thr14 (IEKIGEGtYGVVYKG).
  Evidence (PMID 24643073; Homo sapiens): At the onset of mitosis, the protein phosphatase Cdc25C activates the Cdc2 and cyclin B1 complex by removing the inhibitory phosphate groups from Thr 14 and Tyr 15 on Cdc2. Dephosphorylation of Tyr15 of Cdc2 is catalyzed by Cdc25C phosphatases, and this reaction is believed to be the rate limited step for the entrance into mitosis .
  Evidence (PMID 17634129; Homo sapiens): The activity of Cdc2 is regulated by the phosphatase Cdc25C. Dephosphorylation of Cdc2 at threonine 14 and tyrosine 15 by Cdc25C results in activation of Cdc2 and initiation of an autoactivation loop between Cdc25C and Cdc2 that efficiently drives cells into mitosis. Cdc2 is activated by Cdc25C that removes phosphate groups from tyrosine 15 and threonine 14 . Dephosphorylation of Cdc2 at threonine 14 and tyrosine 15 by Cdc25C results in activation of Cdc2 and initiation of an autoactivation loop between Cdc25C and Cdc2 that efficiently drives cells into mitosis.
8. CDK7 (Cyclin-dependent kinase 7) up-regulates CDK1 by phosphorylation at Thr161 (GIPIRVYtHEVVTLW).
  Evidence (PMID 8344251; Homo sapiens): The mo15 gene encodes the catalytic subunit of a protein kinase that activates cdc2 and other cyclin-dependent kinases (cdks) through phosphorylation of thr161 and its homologues
9. CSNK2A1 (Casein kinase II subunit alpha) up-regulates CDK1 by phosphorylation at Ser39 (MKKIRLEsEEEGVPS).
  Evidence (PMID 15788687; Homo sapiens): Additionally, transfection of cdc2 with a mutation at ser(39) to ala, which is the ck2 phosphorylation site, partially inhibits cell cycle progression in g(1) to g(2) phase following 6-tg treatment.
10. E2F1 (Transcription factor E2F1) up-regulates the activity of CDK1 by transcriptional regulation (indirect).
  Evidence (PMID 14618416; Homo sapiens, HEP-3B cell): To assess transactivating activity of E2F1/DP-1, we also analyzed expression of ten putative transcriptional targets of this complex in HCCs. Expression levels of TFDP1 and E2F1 correlated with those of seven transcriptional targets ( TYMS, DHFR, PCNA, RRM1, CCNE1, CDC2, and MYBL2) that play important roles in the G1/S transition, and down-regulation of TFDP1 inhibited growth of Hep3B cells.
11. TFDP1 (Transcription factor Dp-1) increases the expression of CDK1 by transcriptional regulation (indirect).
  Evidence (PMID 14618416; Homo sapiens, HEP-3B cell): To assess transactivating activity of E2F1/DP-1, we also analyzed expression of ten putative transcriptional targets of this complex in HCCs. Expression levels of TFDP1 and E2F1 correlated with those of seven transcriptional targets ( TYMS, DHFR, PCNA, RRM1, CCNE1, CDC2, and MYBL2) that play important roles in the G1/S transition, and down-regulation of TFDP1 inhibited growth of Hep3B cells.
12. CDKN1A (Cyclin-dependent kinase inhibitor 1) down-regulates CDK1 by binding.
  Evidence (PMID 15340381; Homo sapiens): P21 and p27 are key inhibitors of both cdk1 and cdk2.
13. CDKN1B (Cyclin-dependent kinase inhibitor 1B) down-regulates CDK1 by binding.
  Evidence (PMID 15340381; Homo sapiens): P21 and p27 are key inhibitors of both cdk1 and cdk2.
14. DCK (Deoxycytidine kinase) down-regulates the activity of CDK1 by binding.
  Evidence (PMID 22850745): We demonstrate that dCK interacts with cyclin-dependent kinase 1 (Cdk1) after IR and that the interaction inhibits Cdk1 activity both in vitro and in vivo.
15. GADD45A (Growth arrest and DNA damage-inducible protein GADD45 alpha) down-regulates CDK1 by binding; target in CyclinB/CDK1.
  Evidence (PMID 10362260; Homo sapiens): Gadd45 has now been found to directly inhibit the activity of cdc2/cyclin b1 complex
16. 4-(2,6-dichlorobenzamido)-N-(piperidin-4-yl)-pyrazole-3-carboxamide (chemical) down-regulates CDK1 by chemical inhibition.
  Evidence (Other; Homo sapiens; Selleck)
17. 4-(2,6-dichlorobenzamido)-N-(piperidin-4-yl)-pyrazole-3-carboxamide (chemical) down-regulates the activity of CDK1 by chemical inhibition.
  Evidence (PMID 22037378; in vitro): Our data set represents the most detailed comprehensive assessment of the reactivity of known and clinical kinase inhibitors across the kinome published to date.   The data also show that for at least 15 of the 27 kinases that are the primary, intended targets for the compounds tested and that are represented in the assay panel, selective inhibitors, as assessed by both absolute selectivity across the kinome and selectivity relative to the primary target, are among the 72 tested here.
  Evidence (PMID 29901072; in vitro): AT7519, a pyrazole 3-carboxyamide compound, was developed by Astex and acts as an inhibitor of CDK1, CDK2, CDK4, CDK6 and CDK9.
18. 4-(2-methyl-3-propan-2-yl-4-imidazolyl)-N-(4-methylsulfonylphenyl)-2-pyrimidinamine (chemical) down-regulates CDK1 by chemical inhibition.
  Evidence (Other; Homo sapiens; Selleck)
19. 4-[[5-amino-1-[(2,6-difluorophenyl)-oxomethyl]-1,2,4-triazol-3-yl]amino]benzenesulfonamide (chemical) down-regulates CDK1 by chemical inhibition.
  Evidence (Other; Homo sapiens; Selleck)
20. BMS-265246 (chemical) down-regulates CDK1 by chemical inhibition.
  Evidence (Other; Homo sapiens; Selleck)
21. Dinaciclib (chemical) down-regulates CDK1 by chemical inhibition.
  Evidence (Other; Homo sapiens; Selleck)
22. N-[6,6-dimethyl-5-[(1-methyl-4-piperidinyl)-oxomethyl]-1,4-dihydropyrrolo[3,4-c]pyrazol-3-yl]-3-methylbutanamide (chemical) down-regulates CDK1 by chemical inhibition.
  Evidence (Other; Homo sapiens; Selleck)
23. R547 (chemical) down-regulates the activity of CDK1 by chemical inhibition.
  Evidence (PMID 22037378; in vitro): Our data set represents the most detailed comprehensive assessment of the reactivity of known and clinical kinase inhibitors across the kinome published to date.   The data also show that for at least 15 of the 27 kinases that are the primary, intended targets for the compounds tested and that are represented in the assay panel, selective inhibitors, as assessed by both absolute selectivity across the kinome and selectivity relative to the primary target, are among the 72 tested here.
24. R547 (chemical) down-regulates CDK1 by chemical inhibition.
  Evidence (Other; Homo sapiens; Selleck)
25. UNII-XH2662798I (chemical) down-regulates CDK1 by chemical inhibition.
  Evidence (PMID 20068082; Homo sapiens): Cdk1/cdc2 activation involves tyr15/thr14 dephosphorylation, regulated by wee1- and myt1-mediated phosphorylation and cdc25c-mediated dephosphorylation. Cdc25a may also be involved in cdk1 dephosphorylation in the g2/m-phase checkpoint.
26. alvocidib (chemical) down-regulates CDK1 by chemical inhibition.
  Evidence (Other; Homo sapiens; Selleck)
27. alvocidib hydrochloride (chemical) down-regulates CDK1 by chemical inhibition.
  Evidence (Other; Homo sapiens; Selleck)
28. seliciclib (chemical) down-regulates CDK1 by chemical inhibition.
  Evidence (Other; Homo sapiens; Selleck)
29. CTDP1 (RNA polymerase II subunit A C-terminal domain phosphatase) down-regulates the activity of CDK1 by dephosphorylation.
  Evidence (PMID 26653855; Homo sapiens): Thus, Fcp1 coordinates Cdk1 and Gwl inactivation to derepress PP2A-B55, generating a dephosphorylation switch that drives mitosis progression. We can not exclude that, in addition to S90 and S453, other Cdk1 phosphorylation sites in Gwl are dephosphorylated by Fcp1; nevertheless, assaying S67-Ensa kinase activity of V5-GwlS90A and V5-GwlS453A mutant proteins, isolated from transfected and prometaphase arrested HeLa cells, revealed that both mutants had significantly reduced S67-Ensa kinase activity compared to V5-GwlWT (XREF_FIG). We show here that activation of PP2A-B55, a major mitosis exit phosphatase, required the phosphatase Fcp1 downstream Cdk1 inactivation in human cells.
30. PPP4C (Serine/threonine-protein phosphatase 4 catalytic subunit) down-regulates the activity of CDK1 by dephosphorylation.
  Evidence (PMID 18347064; Homo sapiens): PP4c efficiently dephosphorylates Cdk1 sites of NDEL1 but does not dephosphorylate the Aurora A site. We also found that PP4c negatively regulates Cdk1 activity in interphase.
31. EIF2AK2 (Interferon-induced, double-stranded RNA-activated protein kinase) down-regulates CDK1 by phosphorylation at Tyr4 (yTKIEKIG).
  Evidence (PMID 20395957; Homo sapiens): Our findings demonstrate that (i) pkr, ser/thr kinase, phosphorylates its new substrate cdc2 at the tyr 4 residue, (ii) pkr-mediated tyr 4-phosphorylation facilitates cdc2 ubiquitination and proteosomal degradation
32. ERBB2 (Receptor tyrosine-protein kinase erbB-2) down-regulates CDK1 by phosphorylation at Tyr15 (EKIGEGTyGVVYKGR).
  Evidence (PMID 12049736; Homo sapiens): Phosphorylation on tyrosine-15 of p34(cdc2) by erbb2 inhibits p34(cdc2) activation and is involved in resistance to taxol-induced apoptosis
33. PKMYT1 (Membrane-associated tyrosine- and threonine-specific cdc2-inhibitory kinase) down-regulates CDK1 by phosphorylation at Tyr15 (EKIGEGTyGVVYKGR), Thr14 (IEKIGEGtYGVVYKG).
  Evidence (PMID 9001210; Homo sapiens, HeLa cell; Preference on the part of Myt1Hu for the cyclin-bound form of Cdc2): Myt1hu preferentially phosphorylates cdc2 on threonine 14 in a cyclin-dependent manner;phosphorylation of threonine 14 and tyrosine 15 is inhibitory.
34. WEE1 (Wee1-like protein kinase) down-regulates CDK1 by phosphorylation at Tyr15 (EKIGEGTyGVVYKGR).
  Evidence (PMID 16096060; Homo sapiens): The wee1 kinase phosphorylates and inhibits cyclin-dependent kinase 1 (cdk1), thereby delaying entry into mitosis until appropriate conditions have been met
35. WEE2 (Wee1-like protein kinase 2) down-regulates the activity of CDK1 by phosphorylation at Tyr15 (EKIGEGTyGVVYKGR).
  Evidence (PMID 11029659; Homo sapiens): Recombinant Wee1B effectively phosphorylated cyclin B-associated Cdk1 on tyrosine-15, resulting in an inactivation of the kinase activity of Cdk1.
36. KDM2B (Lysine-specific demethylase 2B) represses the expression of CDK1 by transcriptional regulation (indirect).
  Evidence (PMID 25533466; Mus musculus, 3T3-L1 cell): We concluded that FBXL10 recruits the noncanonical PRC1 complex to directly repress Cdk1, Uhrf1, and Pparg that may account for the FBXL10-mediated inhibition of adipogenesis.
37. Noncanonical PRC1 (complex: SKP1, BCOR, RNF2, PCGF1) represses the expression of CDK1 by transcriptional regulation (indirect).
  Evidence (PMID 25533466; Mus musculus, 3T3-L1 cell): We concluded that FBXL10 recruits the noncanonical PRC1 complex to directly repress Cdk1, Uhrf1, and Pparg that may account for the FBXL10-mediated inhibition of adipogenesis.